TPD3 (SGD:S000000014)
Organism: Saccharomyces cerevisiae S288C
Type: Gene Ontology causal activity model

Annotated activities:
- TPD3 acts in mitotic spindle assembly checkpoint signaling [mutant phenotype: PMID 9001215]
- TPD3 acts in regulation of translation [mutant phenotype: PMID 10329624]
Other statements:
- TPD3 (contributes to protein serine/threonine phosphatase activity) [mutant phenotype: PMID 17550305]
- TPD3 (located in cellular bud neck) [direct assay: PMID 12388751]
- TPD3 (located in cellular bud tip) [direct assay: PMID 12388751]
- TPD3 (located in cytoplasm) [direct assay: PMID 12388751]
- TPD3 (located in mating projection tip) [direct assay: PMID 12388751]
- TPD3 (located in nucleus) [direct assay: PMID 12388751]
- TPD3 (located in spindle pole body) [direct assay: PMID 12388751]
- TPD3 (part of protein phosphatase type 2A complex) [direct assay: PMID 8600023]